RHEA:21908: tetrahydroxynaphthalene reductase

Enzyme classification: EC 1.1.1.252, tetrahydroxynaphthalene reductase
Equation: scytalone + NADP(+) = naphthalene-1,3,6,8-tetrol + NADPH + H(+)
Left side:
- scytalone: CHEBI:16945; formula C10H10O4, charge 0; SMILES O=C1CC(O)Cc2cc(O)cc(O)c21
- NADP(+) [NADP(3−)]: CHEBI:58349; formula C21H25N7O17P3, charge -3; SMILES NC(=O)c1ccc[n+]([C@@H]2O[C@H](COP(=O)([O-])OP(=O)([O-])OC[C@H]3O[C@@H](n4cnc5c(N)ncnc54)[C@H](OP(=O)([O-])[O-])[C@@H]3O)[C@@H](O)[C@H]2O)c1
Right side:
- naphthalene-1,3,6,8-tetrol: CHEBI:18365; formula C10H8O4, charge 0; SMILES Oc1cc(O)c2c(O)cc(O)cc2c1
- NADPH [NADPH(4−)]: CHEBI:57783; formula C21H26N7O17P3, charge -4; SMILES NC(=O)C1=CN([C@@H]2O[C@H](COP(=O)([O-])OP(=O)([O-])OC[C@H]3O[C@@H](n4cnc5c(N)ncnc54)[C@H](OP(=O)([O-])[O-])[C@@H]3O)[C@@H](O)[C@H]2O)C=CC1
- H(+) [hydron]: CHEBI:15378; formula H, charge 1; SMILES [H+]
Reaction SMILES (left to right): O=C1CC(O)CC2=C1C(O)=CC(O)=C2.NC(=O)C1=CC=C[N+]([C@@H]2O[C@H](COP(=O)([O-])OP(=O)([O-])OC[C@H]3O[C@@H](N4C=NC5=C4N=CN=C5N)[C@H](OP(=O)([O-])[O-])[C@@H]3O)[C@@H](O)[C@H]2O)=C1>>OC1=CC2=CC(O)=CC(O)=C2C(O)=C1.NC(=O)C1=CN([C@@H]2O[C@H](COP(=O)([O-])OP(=O)([O-])OC[C@H]3O[C@@H](N4C=NC5=C4N=CN=C5N)[C@H](OP(=O)([O-])[O-])[C@@H]3O)[C@@H](O)[C@H]2O)C=CC1.[H+]
Status: approved, chemically balanced.
Gene Ontology function: GO:0047039 tetrahydroxynaphthalene reductase activity
Cross-references: MetaCyc 1.1.1.252-RXN; KEGG R02906

Enzymes curated in Swiss-Prot (3 proteins, 3 organisms):
- Pestalotiopsis fici (strain W106-1 / CGMCC3.15140): PfmaG, Tetrahydroxynaphthalene reductase PfmaG (W3XAA0; experimental; PMID:31116900)
- Pyricularia oryzae (strain 70-15 / ATCC MYA-4617 / FGSC 8958) (Rice blast fungus) (Magnaporthe oryzae): MGG_02252, Tetrahydroxynaphthalene reductase (Q12634)
- Zymoseptoria tritici (strain CBS 115943 / IPO323) (Speckled leaf blotch fungus) (Septoria tritici): MYCGRDRAFT_87994, Probable tetrahydroxynaphthalene reductase MYCGRDRAFT_87994 (F9XMW6; physiological direction right-to-left; by similarity)

Literature: PMID:9048570, PMID:18482840, PMID:11342131
